# pgp-2, Protein PGP-2 (Caenorhabditis elegans)

Lipid-related gene in the LIPID MAPS Proteome Database (LMP007842). Gene ID 172262. UniProt G5EDF9.

Synonyms: CELE_C34G6.4
Similarity: Belongs to the ABC transporter superfamily.
Similarity: Contains ABC transmembrane type-1 domains.
Similarity: Contains ABC transmembrane type-domains.
GO function: ATPase activity, coupled to transmembrane movement of substances (IBA); ATP binding (IEA)
GO process: lipid storage (IMP); organelle organization (IMP); transmembrane transport (IBA)
GO component: gut granule membrane (IDA); integral component of membrane (IBA)
Domains: AAA+ ATPase domain; ABC transporter type 1, transmembrane domain; ABC transporter, conserved site; ABC_transporter-like; P-loop containing nucleoside triphosphate hydrolase